Possible Homo sapiens genes, matched automatically to the figure's text: SMAD7, SMAD2, SMAD3, SMAD4

Caption: The TGF-β signaling pathway. The TGF-β signaling pathway is activated by binding of TGF-β to a type II receptor, which facilitates the recruitment and phosphorylation of the type I receptor. This pTGF-βRI activates either SMAD2 or SMAD3 by phosphorylation. The phosphorylated SMAD2/3 forms a complex with SMAD4 and transports to the nucleus where it influences SMAD target gene transcription. SMAD7 can inhibit TGF-β signaling through inhibition of TGF-βRI phosphorylation.
Paper: Molecular Characteristics of Pancreatic Ductal Adenocarcinoma. Niki A. Ottenhof, et al. Patholog Res Int. 2011;2011:620601. PMC3068308, Figure 5
Pathway figure: TGFB signaling pathway
